cis-geranyl-CoA degradation

Source: MetaCyc pathway diagram

Processes:
1. cis-geranyl-CoA + ATP + hydrogencarbonate => phosphate + H+ + ADP + 3-(4-methylpent-3-en-1-yl)-pent-2-enedioyl-CoA
   catalysed by: cis-geranyl-CoA carboxylase (AtuC, AtuF)
2. H2O + 3-(4-methylpent-3-en-1-yl)-pent-2-enedioyl-CoA => 3-hydroxy-3-(4-methylpent-3-en-1-yl)glutaryl-CoA
   catalysed by: AtuE
3. 3-hydroxy-3-(4-methylpent-3-en-1-yl)glutaryl-CoA => acetate + 7-methyl-3-oxooct-6-enoyl-CoA
   catalysed by: LiuE
4. coenzyme A + 7-methyl-3-oxooct-6-enoyl-CoA => 5-methylhex-4-enoyl-CoA + acetyl-CoA
5. 5-methylhex-4-enoyl-CoA + A => A(H2) + (2E)-5-methylhexa-2,4-dienoyl-CoA
6. (2E)-5-methylhexa-2,4-dienoyl-CoA + H2O => 3-hydroxy-5-methylhex-4-enoyl-CoA
7. A + 3-hydroxy-5-methylhex-4-enoyl-CoA => 5-methyl-3-oxo-4-hexenoyl-CoA + A(H2)
8. coenzyme A + 5-methyl-3-oxo-4-hexenoyl-CoA => 3-methylcrotonyl-CoA + acetyl-CoA
9. AMP + acetyl-CoA + diphosphate => coenzyme A + acetate + ATP
   catalysed by: ACS (inhibited by acetoacetate, propanoate); AcsA (needs or is activated by 3-hydroxypropanoate); acetyl CoA synthetase 1; acetyl CoA synthetase 2; Acs

Identifier: PWY-6672
